# Chrnd
Organism: Mus musculus
Protein name: Acetylcholine receptor subunit delta

Ligands in cell-cell communication lists:
- Slurp1 (Secreted Ly-6/uPAR-related protein 1): listed by CellChatDB v2, OmniPath ligrecextra; SLURP signalling; secreted signaling; KEGG: mmu04080
- Slurp2 (Secreted Ly-6/uPAR domain-containing protein 2): listed by CellChatDB v2, OmniPath ligrecextra; SLURP signalling; secreted signaling; KEGG: mmu04080
- Acetylcholine: listed by MEBOCOST; metabolite receptor
- Ach (made or released through Chat+Slc18a3): listed by NeuronChatDB; Neurotransmitter